trans,octacis-Decaprenylphospho-beta-D-arabinofuranose
KEGG compound C20370

Properties
* Formula: C55H91O8P
* Exact mass: 910.6452
* Mol weight: 911.28

Reactions
* trans,octacis-Decaprenylphospho-beta-D-arabinofuranose + NAD+ <=> trans,octacis-Decaprenylphospho-beta-D-erythro-pentofuranosid-2-ulose + NADH + H+ (R10113, EC 1.1.1.333)

Classification
* Lipids > PR  Prenol lipids > PR03 Polyprenols > PR0302 Bactoprenol monophosphates

Cross-references
* PubChem: 163312108
